NCKAP5L (Homo sapiens): relations recorded in PhosphoSitePlus

NCKAP5L has its phosphorylation controlled by CDK1 [PMID 16964243, 18669648, 19413330, 19690332, 20068231, 20363803 and 19 more].